Phentolamine (INN)
KEGG drug D08362

## Properties
Formula: C17H19N3O
Exact mass: 281.1528
Mol weight: 281.35

## Efficacy
Vasodilator, alpha-Adrenergic receptor antagonist

## Targets
ADRA1
ADRA2

## Pathways of the targets
Neuroactive ligand-receptor interaction (hsa04080)
Adrenergic signaling in cardiomyocytes (hsa04261)
Vascular smooth muscle contraction (hsa04270)

## Class
Cardiovascular agent
DG01466  Adrenergic receptor antagonist
DG01465  alpha-Adrenergic receptor antagonist
DG03231  Antihypertensive

## Classification
Anatomical Therapeutic Chemical (ATC) classification > C CARDIOVASCULAR SYSTEM > C04 PERIPHERAL VASODILATORS > C04A PERIPHERAL VASODILATORS > C04AB Imidazoline derivatives > C04AB01 Phentolamine
Anatomical Therapeutic Chemical (ATC) classification > V VARIOUS > V03 ALL OTHER THERAPEUTIC PRODUCTS > V03A ALL OTHER THERAPEUTIC PRODUCTS > V03AB Antidotes > V03AB36 Phentolamine
Drug groups > Cardiovascular agent > DG01466  Adrenergic receptor antagonist > DG01465  alpha-Adrenergic receptor antagonist > DG00280  Phentolamine
Drug groups > Cardiovascular agent > DG03231  Antihypertensive > DG00280  Phentolamine
Target-based classification of drugs > G Protein-coupled receptors > Rhodopsin family > Adrenaline > ADRA1
Target-based classification of drugs > G Protein-coupled receptors > Rhodopsin family > Adrenaline > ADRA2

## Comment
Imidazoline derivative
ATC code: C04AB01 V03AB36
Chemical structure group: DG00280
Product (DG00280): D00509<JP/US>

## Cross-references
CAS: 50-60-2
PubChem: 96025048
LigandBox: D08362
NIKKAJI: J4.105J
